Caption: Biosynthesis of melanin from THN in streptomycetes and fungi. (A) Proposed HPQ melanin biosynthetic pathway in S. griseus. The structure and HMBC correlation of methylated HPQ are also shown. In S. coelicolor A3(2), instead of producing HPQ melanin, CYP158A2 dimerizes flaviolin, which is formed from THN by MomA () to yield flaviolin dimers. (B) The DHN melanin biosynthetic pathway in fungi.
Paper: Biosynthesis of Hexahydroxyperylenequinone Melanin via Oxidative Aryl Coupling by Cytochrome P-450 in Streptomyces griseus. Nobutaka Funa, et al. J Bacteriol. 2005 Dec;187(23):8149-8155. PMC1291289, F3
Pathway figure: Biosynthesis of melanin from THN in streptomycetes and fungi
